EC 2.1.2.10: aminomethyltransferase (BRENDA) (part 1 of 2)
Reaction: [protein]-S8-aminomethyldihydrolipoyllysine + tetrahydrofolate = [protein]-dihydrolipoyllysine + 5,10-methylenetetrahydrofolate + NH3
Class: Transferases > Transferring one-carbon groups > Hydroxymethyl-, formyl- and related transferases
Synonyms: aminomethyltransferase, Amt, GCVT, glycine synthase, synthase, glycine, T protein, T-protein, T-protein component of glycine cleavage complex, tetrahydrofolate aminomethyltransferase
KEGG pathways: Biosynthesis of secondary metabolites; Glycine, serine and threonine metabolism; Glyoxylate and dicarboxylate metabolism; One carbon pool by folate
MetaCyc pathways: folate transformations I; folate transformations II (plants); folate transformations III (E. coli); glycine biosynthesis II; glycine cleavage; photorespiration I; photorespiration II; photorespiration III; reductive glycine pathway of autotrophic CO2 fixation
BRENDA pathways: glycine metabolism

Protein in Escherichia coli: recombinant enzyme, expressed in Escherichia coli BL21 (DE3)pLysS [Okamura-Ikeda 1999]; studied in [Orun 2003, Okamura-Ikeda 2003, Kikuchi 2008, Okamura-Ikeda 2010]
Reaction and mechanism in Escherichia coli: [protein]-S8-aminomethyldihydrolipoyllysine + tetrahydrofolate = [protein]-dihydrolipoyllysine + 5,10-methylenetetrahydrofolate + NH3 (formation of a folate-binding cavity via the interaction of enzyme with H-protein) [Okamura-Ikeda 2003]; [protein]-S8-aminomethyldihydrolipoyllysine + tetrahydrofolate = [protein]-dihydrolipoyllysine + 5,10-methylenetetrahydrofolate + NH3 (T-protein recognition of lipoyl protein substrate and reaction mechanism, overview. The reversible transfer of the methylene group between the lipoate and tetrahydrofolate proceeds through the electron relay-assisted iminium intermediate formation) [Okamura-Ikeda 2010]
Natural substrates and products in Escherichia coli: [protein]-S8-aminomethyldihydrolipoyllysine + tetrahydrofolate <=> [protein]-dihydrolipoyllysine + 5,10-methylenetetrahydrofolate + NH3 [Okamura-Ikeda 2010]
Substrates and products in Escherichia coli: enzyme is a component of the glycine cleavage system which is composed of P-, H-, L- and T-protein, multienzyme complex [Okamura-Ikeda 1999]; S-aminomethyldihydrolipoylprotein + (6S)-tetrahydrofolate <=> dihydrolipoylprotein + (6R)-5,10-methylenetetrahydrofolate + NH3 (aminomethyl intermediate bound to the lipoate cofactor of H-protein) [Okamura-Ikeda 1999]; S-aminomethyldihydrolipoylprotein + (6S)-tetrahydrofolate <=> dihydrolipoylprotein + (6R)-5,10-methylenetetrahydrofolate + NH3 (T-protein catalyzes the tetrahydrofolate-dependent step of the glycine cleavage reaction) [Okamura-Ikeda 1999]; S-aminomethyldihydrolipoylprotein + (6S)-tetrahydrofolate <=> dihydrolipoylprotein + (6R)-5,10-methylenetetrahydrofolate + NH3 (tetrahydrofolate-dependent enzyme) [Okamura-Ikeda 1999]; S-aminomethyldihydrolipoylprotein + (6S)-tetrahydrofolate <=> dihydrolipoylprotein + (6R)-5,10-methylenetetrahydrofolate + NH3 (folate-binding site: Lys-78, Lys-81 and Lys-352 are involved in binding, Lys-352 may serve as the primary binding site to alpha-carboxyl group of the first glutamate residue nearest the p-aminobenzoic acid ring of 5,10-methylenetetrahydrofolate and 5,10-methylenetetrahydropteroyltetraglutamate, Lys-81 may play a key role to hold the second glutamate residue through binding to its alpha-carboxyl group, 6.5fold higher affinity for 5,10-methylenetetrahydropteroyltetraglutamate than for 5,10-methylenetetrahydrofolate) [Okamura-Ikeda 1999]; S-aminomethyldihydrolipoylprotein + tetrahydropteroyltetraglutamate -> dihydrolipoylprotein + 5,10-methylenetetrahydropteroyltetraglutamate + NH3 (product: better substrate than 5,10-methylenetetrahydrofolate, 6.5fold higher affinity for 5,10-methylenetetrahydropteroyltetraglutamate than for 5,10-methylenetetrahydrofolate) [Okamura-Ikeda 1999]; reduced H-protein + 5,10-methylene-tetrahydrofolate + NH4Cl -> ? [Okamura-Ikeda 2003]; reduced H-protein + 5,10-methylenetetrahydropteroyltetraglutamate + NH4Cl -> ? [Okamura-Ikeda 2003]
Cofactors in Escherichia coli: tetrahydrofolate (folate-binding site) [Okamura-Ikeda 1999]; tetrahydrofolate (tetrahydrofolate-dependent enzyme) [Okamura-Ikeda 1999]; H-protein with reduced lipoate [Kikuchi 2008]; pyridoxal 5'-phosphate [Okamura-Ikeda 2010]
KM in Escherichia coli: values for mutant enzymes [Okamura-Ikeda 1999]; 0.0104 mM for 5,10-methylenetetrahydropteroyltetraglutamate [Okamura-Ikeda 1999]; 0.0677 mM for 5,10-methylenetetrahydrofolate [Okamura-Ikeda 1999]; 0.00069 mM for reduced H-protein (wild-type with His-tag) [Okamura-Ikeda 2003]; 0.0012 mM for reduced H-protein (mutant T4A, His-tagged) [Okamura-Ikeda 2003]; 0.00237 mM for reduced H-protein (mutant L6A, His-tagged) [Okamura-Ikeda 2003]; 0.0092 mM for 5,10-methylenetetrahydropteroyltetraglutamate (wild-type with His-tag) [Okamura-Ikeda 2003]; 0.0108 mM for 5,10-methylenetetrahydropteroyltetraglutamate (mutant L6A, His-tagged) [Okamura-Ikeda 2003]; 0.0169 mM for reduced H-protein (N-terminal deletion mutant, His-tagged) [Okamura-Ikeda 2003]; 0.0174 mM for 5,10-methylenetetrahydropteroyltetraglutamate (mutant T4A, His-tagged) [Okamura-Ikeda 2003]; 0.0382 mM for 5,10-methylenetetrahydropteroyltetraglutamate (N-terminal deletion mutant, His-tagged) [Okamura-Ikeda 2003]; 0.0869 mM for 5,10-methylenetetrahydrofolate (mutant T4A, His-tagged) [Okamura-Ikeda 2003]; 0.0875 mM for 5,10-methylenetetrahydrofolate (mutant L6A, His-tagged) [Okamura-Ikeda 2003]; 0.0881 mM for 5,10-methylenetetrahydrofolate (wild-type with His-tag) [Okamura-Ikeda 2003]; 0.151 mM for 5,10-methylenetetrahydrofolate (N-terminal deletion mutant, His-tagged) [Okamura-Ikeda 2003]; 65.4 mM for NH4Cl (wild-type with His-tag) [Okamura-Ikeda 2003]; 78.9 mM for NH4Cl (mutant L6A, His-tagged) [Okamura-Ikeda 2003]; 93.5 mM for NH4Cl (mutant T4A, His-tagged) [Okamura-Ikeda 2003]; 256 mM for NH4Cl (N-terminal deletion mutant, His-tagged) [Okamura-Ikeda 2003]
kcat in Escherichia coli: values for mutant enzymes [Okamura-Ikeda 1999]; 8.75 s-1 for 5,10-methylenetetrahydropteroyltetraglutamate [Okamura-Ikeda 1999]; 14.4 s-1 for 5,10-methylenetetrahydrofolate [Okamura-Ikeda 1999]; 2.1 s-1 for 5,10-methylenetetrahydrofolate (N-terminal deletion mutant, His-tagged) [Okamura-Ikeda 2003]; 2.9 s-1 for reduced H-protein (N-terminal deletion mutant, His-tagged) [Okamura-Ikeda 2003]; 3.9 s-1 for NH4Cl (N-terminal deletion mutant, His-tagged) [Okamura-Ikeda 2003]; 7.8 s-1 for 5,10-methylenetetrahydrofolate (mutant T4A, His-tagged) [Okamura-Ikeda 2003]; 8.5 s-1 for reduced H-protein (mutant T4A, His-tagged) [Okamura-Ikeda 2003]; 9.5 s-1 for 5,10-methylenetetrahydropteroyltetraglutamate (N-terminal deletion mutant, His-tagged) [Okamura-Ikeda 2003]; 9.6 s-1 for NH4Cl (mutant T4A, His-tagged) [Okamura-Ikeda 2003]; 10.3 s-1 for 5,10-methylenetetrahydrofolate (mutant L6A, His-tagged) [Okamura-Ikeda 2003]; 10.5 s-1 for 5,10-methylenetetrahydropteroyltetraglutamate (wild-type with His-tag) [Okamura-Ikeda 2003]; 10.6 s-1 for 5,10-methylenetetrahydropteroyltetraglutamate (mutant L6A, His-tagged) [Okamura-Ikeda 2003]; 11.6 s-1 for NH4Cl (mutant L6A, His-tagged) [Okamura-Ikeda 2003]; 11.6 s-1 for 5,10-methylenetetrahydropteroyltetraglutamate (mutant T4A, His-tagged) [Okamura-Ikeda 2003]; 13.3 s-1 for reduced H-protein (mutant L6A, His-tagged) [Okamura-Ikeda 2003]; 18.4 s-1 for 5,10-methylenetetrahydrofolate (wild-type with His-tag) [Okamura-Ikeda 2003]; 19.4 s-1 for reduced H-protein (wild-type with His-tag) [Okamura-Ikeda 2003]; 20.9 s-1 for NH4Cl (wild-type with His-tag) [Okamura-Ikeda 2003]
Function in Escherichia coli: physiological function (part of glycine cleavage system, serine metabolism) [Kikuchi 2008]; metabolism (aminomethyltransferase is a component of the T-protein, which is part of a multienzyme system composed of four proteins termed P-, H-, T-, and L-protein. T-protein/aminomethyltransferase degrades the aminomethyl moiety to ammonia and 5,10-methylentetrahydrofolate in the presence of tetrahydrofolate, leaving dihydrolipoate-bearing H-protein) [Okamura-Ikeda 2010]; T-protein in complex with dihydrolipoate-bearing H-protein and 5-methyltetrahydrofolate, a complex mimicking the ternary complex in the reverse reaction, shows a highly interacting intermolecular interface limited to a small area and the protein-bound dihydrolipoyllysine arm inserted into the active site cavity of the T-protein. Arg292 of the T-protein is essential for complex assembly [Okamura-Ikeda 2010]; physiological function (aminomethyltransferase reversibly catalyzes the degradation of the aminomethyl moiety of glycine attached to the lipoate cofactor of H-protein, resulting in the production of ammonia, 5,10-methylenetetrahydrofolate, and dihydrolipoate-bearing H-protein in the presence of tetrahydrofolate) [Okamura-Ikeda 2010]
Localisation in Escherichia coli: mitochondrial inner membrane [Kikuchi 2008]; mitochondrion [Kikuchi 2008]
Variants in Escherichia coli: K352E (mutant with 2fold increased Km-values for folate substrates) [Okamura-Ikeda 1999]; K352Q (mutant with 2fold increased Km-values for folate substrates) [Okamura-Ikeda 1999]; K352R (no effect on Km-values) [Okamura-Ikeda 1999]; K75E (mutant with 2.5fold increased Km-value for 5,10-methylenetetrahydrofolate and 8fold increased Km-value for 5,10-methylenetetrahydropteroyltetraglutamate) [Okamura-Ikeda 1999]; K78E (mutant with 1.4fold increased Km-values for folate substrates) [Okamura-Ikeda 1999]; K81E (mutant with 3fold increased Km-value for 5,10-methylenetetrahydrofolate and 16fold increased Km-value for 5,10-methylenetetrahydropteroyltetraglutamate) [Okamura-Ikeda 1999]; L6A (in contrast to wild-type, quite susceptible to trypsinolysis, 4fold increase in Km-value for reduced H-protein) [Okamura-Ikeda 2003]; N-terminal deletion of 7 amino acids, in contrast to wild-type, quite susceptible to trypsinolysis [Okamura-Ikeda 2003]; T4A (2fold increase in Km-value for reduced H-protein) [Okamura-Ikeda 2003]; D96N (site-directed mutagenesis, both the glycine cleavage and synthesis activities are reduced to 34% compared to the wild-type enzyme) [Okamura-Ikeda 2010]; D96N/Y188F (site-directed mutagenesis, the mutations abolish both the glycine cleavage and synthesis activities) [Okamura-Ikeda 2010]; D97N (site-directed mutagenesis, the mutation abolishes both the glycine cleavage and synthesis activities) [Okamura-Ikeda 2010]; D97N/Y188F (site-directed mutagenesis, the mutations abolish both the glycine cleavage and synthesis activities) [Okamura-Ikeda 2010]; N113A (site-directed mutagenesis, the mutation abolishes both the glycine cleavage and synthesis activities) [Okamura-Ikeda 2010]; N113A/R223A (site-directed mutagenesis, the mutations abolish both the glycine cleavage and synthesis activities) [Okamura-Ikeda 2010]; N113D (site-directed mutagenesis, the mutation abolishes both the glycine cleavage and synthesis activities) [Okamura-Ikeda 2010]; R223A (site-directed mutagenesis, the mutation abolishes both the glycine cleavage and synthesis activities) [Okamura-Ikeda 2010]; R223K (site-directed mutagenesis, the mutation abolishes both the glycine cleavage and synthesis activities) [Okamura-Ikeda 2010]; Y188F (site-directed mutagenesis, both the glycine cleavage and synthesis activities are reduced to 83% compared to the wild-type enzyme) [Okamura-Ikeda 2010]
Subunits in Escherichia coli: x * 30000, SDS-PAGE [Orun 2003]; construction of low-resolution model and tertiary structure model [Orun 2003]; interaction of enzyme with H-protein [Okamura-Ikeda 2003]; monomer (conformational change after interaction with H-protein) [Kikuchi 2008]
Molecular weight in Escherichia coli: 30000 Da (x * 30000, SDS-PAGE) [Orun 2003]; 57000 Da (T-protein in complex with H-protein, gel filtration) [Okamura-Ikeda 2010]
pH optimum in Escherichia coli: 7 (assay at) [Okamura-Ikeda 2010]
Temperature optimum in Escherichia coli: 37 °C (assay at) [Okamura-Ikeda 1999, Okamura-Ikeda 2010]
Crystal structure in Escherichia coli: aminomethyltransferase/T-protein in complex with dihydrolipoate-bearing H-protein and 5-methyltetrahydrofolate, a complex mimicking the ternary complex in the reverse reaction, purified recombinant wild-type and mutant T-proteins, hanging drop vapor diffusion method, mixing of 22-25 mg/ml proteins, T-protein and H protein, with an equal volume of reservoir solution containing 0.095 M 2-[4-(2-hydroxyethyl)-1-piperazinyl]ethanesulfonic acid, pH 7.5, 0.19 M calcium chloride, 26.6% v/v PEG 400, and 5% v/v glycerol, at 15°C, 4-5 days to 2 weeks, soaking of the native crystals in mother liquid containing 1 mM (6S)-5-methyltetrahydrofolate at 15°C for 4 h, X-ray diffraction structure determination and analysis at 2.0 A resolution, molecular replacement [Okamura-Ikeda 2010]
Cloning in Escherichia coli: C-terminally His6-tagged T-protein wild-type and mutant enzymes expression in Escherichia coli strain BL21(DE3)pLysS [Okamura-Ikeda 2010]
Purification in Escherichia coli: purification of recombinant enzyme, expressed in Escherichia coli BL21 (DE3)pLysS, and of mutants [Okamura-Ikeda 1999]
Names used in Escherichia coli: aminomethyltransferase [Kikuchi 2008]; T-protein [Kikuchi 2008]

Protein in Homo sapiens: studied in [Toone 2001, Backofen 2002, Toone 2003, Kikuchi 2008, Azize 2014]; AMT (P48728) [Okamura-Ikeda 2005, Swanson 2017]
Reaction and mechanism in Homo sapiens: [protein]-S8-aminomethyldihydrolipoyllysine + tetrahydrofolate = [protein]-dihydrolipoyllysine + 5,10-methylenetetrahydrofolate + NH3 (5-methyltetrahydrofolate is bound in a kinked shape with the pteridine group deeply buried into the hydrophobic pocket ant the glutamyl group pointed to the C-terminal side surface. R292 interacts through water molecules with the folate polyglutamate tail) [Okamura-Ikeda 2005]
Natural substrates and products in Homo sapiens: S-aminomethyldihydrolipoylprotein + (6S)-tetrahydrofolate -> dihydrolipoylprotein + (6R)-5,10-methylenetetrahydrofolate + NH3 (part of the glycine cleavage system) [Toone 2001]; S-aminomethyldihydrolipoylprotein + (6S)-tetrahydrofolate -> dihydrolipoylprotein + (6R)-5,10-methylenetetrahydrofolate + NH3 [Backofen 2002]; [protein]-S8-aminomethyldihydrolipoyllysine + tetrahydrofolate -> [protein]-dihydrolipoyllysine + 5,10-methylenetetrahydrofolate + NH3 [Swanson 2017]
Substrates and products in Homo sapiens: enzyme is a component of the glycine cleavage system which is composed of P-, H-, L- and T-protein, multienzyme complex [Toone 2001, Backofen 2002]; S-aminomethyldihydrolipoylprotein + (6S)-tetrahydrofolate -> dihydrolipoylprotein + (6R)-5,10-methylenetetrahydrofolate + NH3 (requires tetrahydrofolate) [Toone 2001]
Cofactors in Homo sapiens: tetrahydrofolate (requires tetrahydrofolate) [Toone 2001]; H-protein with reduced lipoate [Kikuchi 2008]
Metals and ions in Homo sapiens: Mg2+ (required) [Swanson 2017]
Function in Homo sapiens: physiological function (part of glycine cleavage system, serine metabolism) [Kikuchi 2008]; malfunction (glycine encephalopathy (GCE) or nonketotic hyperglycinemia is an inborn error of glycine metabolism, inherited in an autosomal recessive manner due to a defect in any one of the four enzymes aminomethyltransferase (AMT), glycine decarboxylase (GLDC), glycine cleavage system protein-H (GCSH) and dehydrolipoamide dehydrogenase in the glycine cleavage system. This defect leads to glycine accumulation in body tissues, including the brain, and causes various neurological symptoms such as encephalopathy, hypotonia, apnea, intractable seizures and possible death, phenotypes, overview. Mutations in both GLDC and AMT genes are the main cause of glycine encephalopathy in Malaysian population) [Azize 2014]; malfunction (mutations S117L and R320H cause nonketotic hyperglycinemia (NKH). Analysis of mutations in the GLYCTK gene (encoding D-glycerate kinase, EC 2.7.1.165) causing glyceric aciduria. D-glyceric aciduria causes a blockage to the glycine cleavage enzyme system (GCS). The mutation S117L, a homozygous missense mutation in AMT c.350CNT, causes NKH, but no evidence is found that D-glyceric aciduria would cause nonketotic hyperglycinemia (NKH) as a secondary phenomenon. The p.Arg320His is included as the most common AMT mutation observed in NKH patients and when homozygous, is always observed in a severe phenotype) [Swanson 2017]
Localisation in Homo sapiens: mitochondrion [Toone 2001, Backofen 2002, Kikuchi 2008]; mitochondrial inner membrane [Kikuchi 2008]
Source tissue in Homo sapiens: chorionic villus [Toone 2001]; liver [Toone 2001]; lymphoblast [Toone 2003]; brain [Azize 2014]
Variants in Homo sapiens: D276H (nonketotic hyperglycinemia, rare mutation) [Toone 2001]; G269D (nonketotic hyperglycinemia, rare mutation) [Toone 2001]; G47R (nonketotic hyperglycinemia, rare mutation) [Toone 2001]; H42R (present in many nonketotic hyperglycinemia affected members of an extended Israeli-Arab kindred) [Toone 2001]; allele frequency of 3% for T-protein splice site mutation IVS7-1G-A in 50 patients with enzymatic confirmation of their diagnostics of nonketotic hyperglycinemia, mutation with a one-base deletion 183delC [Toone 2001]; N145I (nonketotic hyperglycinemia, substitution of conserved N, patient has servere neonatal presentation and died in the newborn period) [Toone 2001]; Q192X (nonketotic hyperglycinemia, premature stop codon) [Toone 2001]; R320H (allele frequency of 7% for R320H of T-protein in 50 patients with enzymatic confirmation of their diagnostics of nonketotic hyperglycinemia) [Toone 2001]; a subset of nonketotic hyperglycinemia cases is due to mutations in the gene for the T-protein [Backofen 2002]; E211K (polymorphism occurring in patients with glycine encephalopathy, NKH, method for PCR-restriction enzyme analysis) [Toone 2003]; R296H (mutation occurring in patients with glycine encephalopathy, NKH, method for PCR-restriction enzyme analysis) [Toone 2003]; R318R (polymorphism occurring in patients with glycine encephalopathy, NKH, method for PCR-restriction enzyme analysis) [Toone 2003]; N117I (mutant may cause nonketotic hygerglycinemia) [Kikuchi 2008]; in 14 glycine encephalopathy patients from 13 families, six patients (43%) have biallelic mutations in the AMT gene, most of which are missense mutations and family-specific [Azize 2014]; R265H (naturally occurring mutation in glycine encephalopathy patients and the Penan sub-population. Detection of four missense mutations (c.664C4T, c.688G4C, c.794G4A, c.826G4C) and one heterozygous deletion causing frameshift mutation (c.982delG) in AMT gene) [Azize 2014]; F483S (naturally occuring mutation that causes D-glyceric aciduria) [Swanson 2017]; R320H (naturally occuring mutation that causes D-glyceric aciduria, the mutant enzyme shows 13% activity compared to wild-type. The expression of the p.Arg320Hisu mutant shows a low residual enzyme activity of the glycine cleavage enzyme similar to that of the mock control. The p.Arg320His is included as the most common AMT mutation observed in NKH patients and when homozygous, is always observed in a severe phenotype) [Swanson 2017]
Variants in Homo sapiens: S117L (naturally occuring mutation, a very rare homozygous missense mutation in AMT c.350CNT, that causes D-glyceric aciduria, but no evidence is found that D-glyceric aciduria would cause nonketotic hyperglycinemia (NKH) as a secondary phenomenon. The mutant enzyme shows 9% activity compared to wild-type. The expression of the p.Ser117Leu mutant shows a low residual enzyme activity of the glycine cleavage enzyme similar to that of the mock control) [Swanson 2017]
Subunits in Homo sapiens: monomer [Kikuchi 2008]
Crystal structure in Homo sapiens: apoform and bound to 5-methyltetrahydrofolate [Okamura-Ikeda 2005]
Cloning in Homo sapiens: Amt gene is located on chromosome 3p21 and contains 9 exons spanning about 6 kb of genomic sequence [Backofen 2002]; gene AMT, genotyping in 14 glycine encephalopathy patients from 13 families from Malaysia, six patients (43%) have biallelic mutations in the AMT gene [Azize 2014]; gene AMT, located on chromosome 3p21.3, DNA and amino acid sequence determination and analysis. The AMT gene is located on chromosome 3p21.3 and the GLYCTK gene on 3p21.1. The possibility of a microdeletion is considered given the homozygosity for a mutation in both genes in a non-consanguineous family, but a comparative microarray does not identify a copy number variation in any exon of either gene [Swanson 2017]
Application in Homo sapiens: medicine (strategy for molecular investigation of patients with nonketotic hyperglycinemia: defective glycine cleavage enzyme system, composed of P-, H-, T- and L-protein, 15% of patients have a T-protein defect) [Toone 2001]; medicine (a subset of nonketotic hyperglycinemia cases is due to mutations in the gene for the T-protein) [Backofen 2002]; medicine (identification of several mutations and polymorphisms occurring in patients with glycine encephalopathy, NKH, and methods for their PCR-restriction enzyme analysis) [Toone 2003]
Names used in Homo sapiens: aminomethyltransferase [Kikuchi 2008]; T-protein [Kikuchi 2008]; Amt [Azize 2014, Swanson 2017]

Protein in Pisum sativum: studied in [Bourguignon 1988, Kikuchi 2008]
Natural substrates and products in Pisum sativum: S-aminomethyldihydrolipoylprotein + (6S)-tetrahydrofolate -> dihydrolipoylprotein + (6R)-5,10-methylenetetrahydrofolate + NH3 (part of the glycine cleavage system) [Bourguignon 1988]
Substrates and products in Pisum sativum: enzyme is a component of the glycine cleavage system which is composed of P-, H-, L- and T-protein, multienzyme complex [Bourguignon 1988]; S-aminomethyldihydrolipoylprotein + (6S)-tetrahydrofolate -> dihydrolipoylprotein + (6R)-5,10-methylenetetrahydrofolate + NH3 (T-protein catalyzes the tetrahydrofolate-dependent step of the glycine cleavage reaction) [Bourguignon 1988]; S-aminomethyldihydrolipoylprotein + (6S)-tetrahydrofolate -> dihydrolipoylprotein + (6R)-5,10-methylenetetrahydrofolate + NH3 (tetrahydrofolate-dependent enzyme) [Bourguignon 1988]
Cofactors in Pisum sativum: tetrahydrofolate (tetrahydrofolate-dependent enzyme) [Bourguignon 1988]; H-protein with reduced lipoate [Kikuchi 2008]
Specific activity in Pisum sativum: 1.08 µmol/min/mg [Bourguignon 1988]
Function in Pisum sativum: physiological function (part of glycine cleavage system, serine metabolism) [Kikuchi 2008]
Expression in Pisum sativum: up-regulated (increased expression upon exposure to light) [Kikuchi 2008]
Localisation in Pisum sativum: mitochondrial matrix [Bourguignon 1988]; mitochondrial inner membrane [Kikuchi 2008]; mitochondrion [Kikuchi 2008]
Source tissue in Pisum sativum: leaf [Bourguignon 1988, Kikuchi 2008]
Subunits in Pisum sativum: monomer (1 * 45000, lithium dodecyl sulfate PAGE) [Bourguignon 1988]; monomer (conformational change after interaction with H-protein) [Kikuchi 2008]
Molecular weight in Pisum sativum: 45000 Da (gel filtration) [Bourguignon 1988]
Purification in Pisum sativum: 8.8fold purification [Bourguignon 1988]
Names used in Pisum sativum: aminomethyltransferase [Kikuchi 2008]; T-protein [Kikuchi 2008]

Protein in Gallus gallus: studied in [Okamura-Ikeda 1982]
Natural substrates and products in Gallus gallus: S-aminomethyldihydrolipoylprotein + (6S)-tetrahydrofolate -> dihydrolipoylprotein + (6R)-5,10-methylenetetrahydrofolate + NH3 (part of the glycine cleavage system) [Okamura-Ikeda 1982]
Substrates and products in Gallus gallus: component of the glycine cleavage system, T-protein is associated with H-protein forming a complex which is composed of one molecule of each of them [Okamura-Ikeda 1982]; S-aminomethyldihydrolipoylprotein + (6S)-tetrahydrofolate <=> dihydrolipoylprotein + (6R)-5,10-methylenetetrahydrofolate + NH3 (decarboxylated glycine moiety attached to H-protein + tetrahydrofolate as substrates) [Okamura-Ikeda 1982]; S-aminomethyldihydrolipoylprotein + (6S)-tetrahydrofolate <=> dihydrolipoylprotein + (6R)-5,10-methylenetetrahydrofolate + NH3 (strictly dependent on tetrahydrofolate) [Okamura-Ikeda 1982]
Cofactors in Gallus gallus: tetrahydrofolate (strictly dependent on tetrahydrofolate) [Okamura-Ikeda 1982]
KM in Gallus gallus: 0.0037 mM for S-aminomethyldihydrolipoylprotein [Okamura-Ikeda 1982]; 0.17 mM for tetrahydrofolate [Okamura-Ikeda 1982]
Localisation in Gallus gallus: mitochondrion [Okamura-Ikeda 1982]
Source tissue in Gallus gallus: liver [Okamura-Ikeda 1982]
Subunits in Gallus gallus: monomer (1 * 41000, SDS-PAGE) [Okamura-Ikeda 1982]
Molecular weight in Gallus gallus: 37000-38000 Da (sedimentation equilibrium centrifugation, gel filtration) [Okamura-Ikeda 1982]; 41000 Da (1 * 41000, SDS-PAGE) [Okamura-Ikeda 1982]
pH optimum in Gallus gallus: pI: 9.8 [Okamura-Ikeda 1982]
Temperature optimum in Gallus gallus: 37 °C (assay at) [Okamura-Ikeda 1982]
Stability in Gallus gallus: lability of enzyme under the conditions of its purifications and storage [Okamura-Ikeda 1982]
Storage in Gallus gallus: -20°C, 20 mM Tris-HCl buffer, pH 8.0, 10 mM 2-mercaptoethanol, 50% v/v glycerol, at least 2 months, stable [Okamura-Ikeda 1982]
Purification in Gallus gallus: 641fold purification [Okamura-Ikeda 1982]

Protein in Rattus norvegicus: male Wistar rats [Motokawa 1974]
Natural substrates and products in Rattus norvegicus: S-aminomethyldihydrolipoylprotein + (6S)-tetrahydrofolate -> dihydrolipoylprotein + (6R)-5,10-methylenetetrahydrofolate + NH3 (glycine metabolism) [Motokawa 1974]
Substrates and products in Rattus norvegicus: enzyme is a component of the reversible glycine cleavage system which is composed of 4 protein components named as P-, H-, L- and T-protein [Motokawa 1974]; S-aminomethyldihydrolipoylprotein + (6S)-tetrahydrofolate <=> dihydrolipoylprotein + (6R)-5,10-methylenetetrahydrofolate + NH3 (decarboxylated glycine moiety attached to H-protein + tetrahydrofolate as substrates) [Motokawa 1974]; S-aminomethyldihydrolipoylprotein + (6S)-tetrahydrofolate <=> dihydrolipoylprotein + (6R)-5,10-methylenetetrahydrofolate + NH3 (T-protein participates in the formation of the one carbon unit and ammonia or the reverse reaction) [Motokawa 1974]
Cofactors in Rattus norvegicus: tetrahydrofolate [Motokawa 1974]
Inhibitors (-) in Rattus norvegicus: iodoacetamide (5 mM, 70% inhibition) [Motokawa 1974]; N-ethylmaleimide (0.1 mM, 70% inhibition) [Motokawa 1974]
Localisation in Rattus norvegicus: mitochondrial inner membrane [Motokawa 1974]
Source tissue in Rattus norvegicus: liver [Motokawa 1974]
Molecular weight in Rattus norvegicus: 33000 Da (gel filtration) [Motokawa 1974]
Temperature optimum in Rattus norvegicus: 37 °C (assay at) [Motokawa 1974]
Thermal stability in Rattus norvegicus: 50 °C (1 min, 20% loss of activity) [Motokawa 1974]; 70 °C (1 min, complete loss of activity) [Motokawa 1974]
Storage in Rattus norvegicus: -20°C, 24 h, 60% loss of activity [Motokawa 1974]; 0-4°C, 1 week, stable [Motokawa 1974]

Protein in Leishmania infantum / Leishmania major: studied in [Mueller 2010]
Expression in Leishmania infantum / Leishmania major: down-regulated (decrease of expression of isogene 1 of T-protein component of glcycine cleavage complex in amastigote growth) [Mueller 2010]; up-regulated (response to heat stress in higher expression of isogene 1 of T-protein component of glcycine cleavage complex, inducible expression upon excess glycine) [Mueller 2010]
Localisation in Leishmania infantum / Leishmania major: intracellular [Mueller 2010]; mitochondrion [Mueller 2010]
Source tissue in Leishmania infantum / Leishmania major: amastigote [Mueller 2010]; promastigote [Mueller 2010]
Cloning in Leishmania infantum / Leishmania major: transfection to Leishmania infantum and Leishmania major [Mueller 2010]
Names used in Leishmania infantum / Leishmania major: GCVT (two isogenes: GCVT-1 and GCVT-2) [Mueller 2010]; T-protein component of glycine cleavage complex [Mueller 2010]

References:
[Bourguignon 1988] Bourguignon, J.; Neuburger, M.; Douce, R. Resolution and characterization of the glycine-cleavage reaction in pea leaf mitochondria. Properties of the forward reaction catalysed by glycine decarboxylase and serine hydroxymethyltransferase (1988), Biochem. J., 255, 169-178.
[Motokawa 1974] Motokawa, Y.; Kikuchi, G. Glycine metabolism by rat liver mitochondria. Reconstruction of the reversible glycine cleavage system with partially purified protein components (1974), Arch. Biochem. Biophys., 164, 624-633.
[Okamura-Ikeda 1982] Okamura-Ikeda, K.; Fujiwara, K.; Motokawa, Y. Purification and characterization of chicken liver T-protein, a component of the glycine cleavage system (1982), J. Biol. Chem., 257, 135-139.
[Toone 2001] Toone, J.R.; Applegarth, D.A.; Coulter-Mackie, M.B.; James, E.R. Recurrent mutations in P- and T-proteins of the glycine cleavage complex and a novel T-protein mutation (N145I): A strategy for the molecular investigation of patients with nonketotic hyperglycinemia (NKH) (2001), Mol. Genet. Metab., 72, 322-325.
[Backofen 2002] Backofen, B.; Leeb, T. Genomic organization of the murine aminomethyltransferase gene (Amt) (2002), DNA Seq., 13, 179-183.
[Okamura-Ikeda 1999] Okamura-Ikeda, K.; Fujiwara, K.; Motokawa, Y. Identification of the folate binding sites on the Escherichia coli T-protein of the glycine cleavage system (1999), J. Biol. Chem., 274, 17471-17477.
[Orun 2003] Orun, O.; Koch, M.H.; Kan, B.; Svergun, D.I.; Petoukhov, M.V.; Sayers, Z. Structural characterization of T-protein of the Escherichia coli glycine cleavage system by X-ray small angle scattering (2003), Cell. Mol. Biol., 49, 453-459.
[Okamura-Ikeda 2003] Okamura-Ikeda, K.; Kameoka, N.; Fujiwara, K.; Motokawa, Y. Probing the H-protein-induced conformational change and the function of the N-terminal region of Escherichia coli T-protein of the glycine cleavage system by limited proteolysis (2003), J. Biol. Chem., 278, 10067-10072.
[Okamura-Ikeda 2005] Okamura-Ikeda, K.; Hosaka, H.; Yoshimura, M.; Yamashita, E.; Toma, S.; Nakagawa, A.; Fujiwara, K.; Motokawa, Y.; Taniguchi, H. Crystal structure of human T-protein of glycine cleavage system at 2.0 A resolution and its implication for understanding non-ketotic hyperglycinemia (2005), J. Mol. Biol., 351, 1146-1159.
[Toone 2003] Toone, J.R.; Applegarth, D.A.; Levy, H.L.; Coulter-Mackie, M.B.; Lee, G. Molecular genetic and potential biochemical characteristics of patients with T-protein deficiency as a cause of glycine encephalopathy (NKH) (2003), Mol. Genet. Metab., 79, 272-280.
[Mueller 2010] Mueller, M.; Papadopoulou, B. Stage-specific expression of the glycine cleavage complex subunits in Leishmania infantum (2010), Mol. Biochem. Parasitol., 170, 17-27.
[Kikuchi 2008] Kikuchi, G.; Motokawa, Y.; Yoshida, T.; Hiraga, K. Glycine cleavage system: reaction mechanism, physiological significance, and hyperglycinemia (2008), Proc. Jpn. Acad. Ser. B Phys. Biol. Sci., 84, 246-263.
[Okamura-Ikeda 2010] Okamura-Ikeda, K.; Hosaka, H.; Maita, N.; Fujiwara, K.; Yoshizawa, A.C.; Nakagawa, A.; Taniguchi, H. Crystal structure of aminomethyltransferase in complex with dihydrolipoyl-H-protein of the glycine cleavage system: implications for recognition of lipoyl protein substrate, disease-related mutations, and reaction mechanism (2010), J. Biol. Chem., 285, 18684-18692.
[Azize 2014] Azize, N.A.; Ngah, W.Z.; Othman, Z.; Md Desa, N.; Chin, C.B.; Md Yunus, Z.; Mohan, A.; Hean, T.S.; Syed Zakaria, S.Z.; Lock-Hock, N. Mutation analysis of glycine decarboxylase, aminomethyltransferase and glycine cleavage system protein-H genes in 13 unrelated families with glycine encephalopathy (2014), J. Hum. Genet., 59, 593-597.
[Swanson 2017] Swanson, M.A.; Garcia, S.M.; Spector, E.; Kronquist, K.; Creadon-Swindell, G.; Walter, M.; Christensen, E.; Van Hove, J.L.K.; Sass, J.O. D-Glyceric aciduria does not cause nonketotic hyperglycinemia a historic co-occurrence (2017), Mol. Genet. Metab., 121, 80-82 .